Relations of Homo sapiens PRRT4 in Comparative Toxicogenomics Database, through Pathway Commons

PRRT4 is affected by FR900359 [PMID 37730182]; N(alpha)-methyl-L-tryptophan [PMID 31054353]; aldehyde [PMID 25014914]; benzo[a]pyrene [PMID 27901495]; butanal [PMID 26079696]; ethylparaben [PMID 37690743]; pentanal [PMID 26079696]; propanal [PMID 26079696]; sodium arsenite [PMID 29301061, 34032870]; sunitinib [PMID 31533062]; testosterone [PMID 33359661]; valproic acid [PMID 29154799].